bilirubin glucuronate
Mus musculus, Comparative Toxicogenomics Database, MeSH C016266

Interactions in context:
- ABCC2 protein affects the transport of bilirubin glucuronate (PMID 16611851)
- POR gene mutant form results in increased abundance of bilirubin glucuronate (PMID 25147274)
